Curated chemical-gene interactions, Comparative Toxicogenomics Database (part 21 of 21)
Organism: Rattus norvegicus

- the compound results in decreased regulation of actin cytoskeleton organization, in Testis, Sertoli Cells (PMID 36928142)
- doramapimod inhibits the reaction [the compound results in decreased regulation of actin cytoskeleton organization], in Testis, Sertoli Cells (PMID 36928142)
- the compound affects regulation of cell population proliferation, in Intestines, Epithelial Cells (PMID 34662668)
- [the compound results in increased abundance of Cadmium] which affects regulation of cell size, in Testis, Leydig Cells (PMID 35121256)
- the compound affects regulation of DNA methylation, in Liver (PMID 33338565)
- the compound affects regulation of DNA methylation, in Ovarian Follicle, Granulosa Cells (PMID 35525383)
- [the compound affects regulation of DNA methylation] which results in decreased methylation of F2RL3 gene, in Liver (PMID 33338565)
- the compound results in increased regulation of glutathione biosynthetic process, in Kidney (PMID 38071864)
- Quercetin inhibits the reaction [the compound results in increased regulation of glutathione biosynthetic process], in Kidney (PMID 38071864)
- the compound affects the reaction [AHR protein affects regulation of intracellular signal transduction], in Intestine, Small (PMID 23135549)
- [the compound results in increased abundance of Cadmium] which affects regulation of lysosomal membrane permeability, in Kidney, Epithelial Cells, Cell Line, Lysosomes (PMID 34695510)
- NFE2L2 protein affects the reaction [[the compound results in increased abundance of Cadmium] which affects regulation of lysosomal membrane permeability], in Kidney, Epithelial Cells, Cell Line, Lysosomes (PMID 34695510)
- the compound results in decreased regulation of microtubule cytoskeleton organization, in Testis, Sertoli Cells (PMID 36928142)
- doramapimod inhibits the reaction [the compound results in decreased regulation of microtubule cytoskeleton organization], in Testis, Sertoli Cells (PMID 36928142)
- the compound affects regulation of miRNA transcription, in Ovarian Follicle, Granulosa Cells (PMID 35525383)
- 1,2-bis(2-aminophenoxy)ethane N,N,N',N'-tetraacetic acid acetoxymethyl ester inhibits the reaction [[the compound results in increased abundance of Cadmium] which affects regulation of mitochondrial membrane potential], in Cerebral Cortex, Neurons, Cells, Cultured, Mitochondria (PMID 33617915)
- the compound affects regulation of mitochondrial membrane potential, in Pancreas, Epithelial Cells, Cell Line (PMID 23405080)
- the compound affects regulation of mitochondrial membrane potential, in Frontal Lobe, Mitochondria (PMID 27389774)
- the compound affects regulation of mitochondrial membrane potential, in Hippocampus, Mitochondria (PMID 27389774)
- [the compound results in increased abundance of Cadmium] which affects regulation of mitochondrial membrane potential, in Cerebral Cortex, Neurons, Cells, Cultured, Mitochondria (PMID 33617915)
- [the compound results in increased abundance of Cadmium] which affects regulation of mitochondrial membrane potential, in PC12 Cells, Mitochondria (PMID 34558789, 36527706)
- [the compound results in increased abundance of Cadmium] which affects regulation of mitochondrial membrane potential, in Fetus, Cerebral Cortex, Neurons, Cells, Cultured, Mitochondria (PMID 36527706)
- MIR34A mRNA affects the reaction [[the compound results in increased abundance of Cadmium] which affects regulation of mitochondrial membrane potential], in PC12 Cells, Mitochondria (PMID 34558789)
- pyrazolanthrone inhibits the reaction [the compound affects regulation of mitochondrial membrane potential], in Pancreas, Epithelial Cells, Cell Line (PMID 23405080)
- Quercetin inhibits the reaction [the compound affects regulation of mitochondrial membrane potential], in Frontal Lobe, Mitochondria (PMID 27389774)
- Quercetin inhibits the reaction [the compound affects regulation of mitochondrial membrane potential], in Hippocampus, Mitochondria (PMID 27389774)
- [the compound results in increased abundance of Cadmium] which affects regulation of nucleus size, in Hepatocytes, Cytoplasm (PMID 38712533)
- [the compound results in increased abundance of Cadmium] which affects regulation of nucleus size, in Muscle, Skeletal (PMID 38712533)
- the compound affects regulation of progesterone secretion, in Serum (PMID 29214744)
- the compound results in increased regulation of systemic arterial blood pressure by renin-angiotensin, in Plasma (PMID 32738273)
- Acetylcysteine inhibits the reaction [the compound results in increased release of cytochrome c from mitochondria], in Pancreas, Epithelial Cells, Cell Line (PMID 23405080)
- [the compound results in increased abundance of Cadmium] which results in increased release of cytochrome c from mitochondria, in Fetus, Skull, Osteoblasts, Cells, Cultured, Cytoplasm (PMID 33031904)
- the compound results in increased release of cytochrome c from mitochondria, in Pancreas, Epithelial Cells, Cell Line (PMID 23405080)
- the compound results in increased release of cytochrome c from mitochondria, in Frontal Lobe, Mitochondria (PMID 27389774)
- the compound results in increased release of cytochrome c from mitochondria, in Hippocampus, Mitochondria (PMID 27389774)
- the compound results in increased release of cytochrome c from mitochondria, in PC12 Cells (PMID 28390674)
- the compound results in increased release of cytochrome c from mitochondria, in Brain, Mitochondria (PMID 30973085)
- pifithrin inhibits the reaction [[the compound results in increased abundance of Cadmium] which results in increased release of cytochrome c from mitochondria], in Fetus, Skull, Osteoblasts, Cells, Cultured, Cytoplasm (PMID 33031904)
- Quercetin inhibits the reaction [the compound results in increased release of cytochrome c from mitochondria], in Frontal Lobe, Mitochondria (PMID 27389774)
- Quercetin inhibits the reaction [the compound results in increased release of cytochrome c from mitochondria], in Hippocampus, Mitochondria (PMID 27389774)
- Rutin inhibits the reaction [the compound results in increased release of cytochrome c from mitochondria], in Brain, Mitochondria (PMID 30973085)
- zinc chloride affects the reaction [the compound results in increased release of cytochrome c from mitochondria], in PC12 Cells (PMID 28390674)
- the compound affects resolvin biosynthetic process, in Hippocampus (PMID 34405727)
- [the compound affects resolvin biosynthetic process] which results in decreased abundance of resolvin D1, in Hippocampus (PMID 34405727)
- Docosahexaenoic Acids inhibits the reaction [[the compound affects resolvin biosynthetic process] which results in decreased abundance of resolvin D1], in Hippocampus (PMID 34405727)
- the compound results in increased response to oxidative stress, in Hepatocytes, Cells, Cultured (PMID 19997867)
- Dexamethasone inhibits the reaction [the compound results in increased response to oxidative stress], in Hepatocytes, Cells, Cultured (PMID 19997867)
- the compound results in decreased seminiferous tubule development, in Testis (PMID 37972751)
- the compound results in decreased serine-type endopeptidase activity, in Brain, Cerebrum (PMID 27803291)
- hesperetin inhibits the reaction [the compound results in decreased serine-type endopeptidase activity], in Brain, Cerebrum (PMID 27803291)
- the compound affects sleep, in Eye (PMID 23349044)
- 1H-(1,2,4)oxadiazolo(4,3-a)quinoxalin-1-one inhibits the reaction [[the compound results in increased abundance of Cadmium] which results in decreased smooth muscle contraction], in Myometrium (PMID 27164925)
- 9-(tetrahydro-2-furyl)-adenine inhibits the reaction [[the compound results in increased abundance of Cadmium] which results in decreased smooth muscle contraction], in Myometrium (PMID 27164925)
- [the compound results in increased abundance of Cadmium] inhibits the reaction [3-Pyridinecarboxylic acid, 1,4-dihydro-2,6-dimethyl-5-nitro-4-(2-(trifluoromethyl)phenyl)-, Methyl ester results in increased smooth muscle contraction], in Myometrium (PMID 27164925)
- [the compound results in increased abundance of Cadmium] inhibits the reaction [Calcium Chloride results in increased smooth muscle contraction], in Myometrium (PMID 27164925)
- [the compound results in increased abundance of Cadmium] promotes the reaction [Albuterol inhibits the reaction [Dinoprost results in increased smooth muscle contraction]], in Myometrium (PMID 27164925)
- [the compound results in increased abundance of Cadmium] promotes the reaction [Phenylephrine inhibits the reaction [Dinoprost results in increased smooth muscle contraction]], in Myometrium (PMID 27164925)
- [the compound results in increased abundance of Cadmium] which results in decreased smooth muscle contraction, in Myometrium (PMID 27164925)
- NG-Nitroarginine Methyl Ester inhibits the reaction [[the compound results in increased abundance of Cadmium] which results in decreased smooth muscle contraction], in Myometrium (PMID 27164925)
- the compound results in decreased spermatogenesis, in Testis (PMID 37972751)
- [the compound results in increased abundance of Cadmium] which results in decreased spermatogenesis, in Seminiferous Tubules (PMID 31654709)
- [the compound results in increased abundance of Cadmium] which results in decreased spermatogenesis, in Testis (PMID 32781062)
- [the compound results in increased abundance of Cadmium] which results in decreased spermatogenesis, in Epididymis (PMID 38841432)
- [the compound results in increased abundance of Cadmium] which results in decreased spermatogenesis, in Epididymis, Spermatozoa (PMID 29527696)
- Curcumin inhibits the reaction [[the compound results in increased abundance of Cadmium] which results in decreased spermatogenesis], in Epididymis (PMID 38841432)
- royal jelly inhibits the reaction [[the compound results in increased abundance of Cadmium] which results in decreased spermatogenesis], in Epididymis, Spermatozoa (PMID 29527696)
- wogonin inhibits the reaction [[the compound results in increased abundance of Cadmium] which results in decreased spermatogenesis], in Testis (PMID 32781062)
- the compound results in decreased sperm motility, in Testis (PMID 37972751)
- the compound results in decreased sperm motility, in Testis, Spermatozoa (PMID 31496657)
- [the compound results in increased abundance of Cadmium] which results in decreased sperm motility, in Testis (PMID 32781062)
- [the compound results in increased abundance of Cadmium] which results in decreased sperm motility, in Epididymis, Spermatozoa (PMID 29527696)
- [the compound results in increased abundance of Cadmium] which results in decreased sperm motility, in Testis, Spermatozoa (PMID 33604374)
- royal jelly inhibits the reaction [[the compound results in increased abundance of Cadmium] which results in decreased sperm motility], in Epididymis, Spermatozoa (PMID 29527696)
- Vitamin E inhibits the reaction [[the compound results in increased abundance of Cadmium] which results in decreased sperm motility], in Testis, Spermatozoa (PMID 33604374)
- wogonin inhibits the reaction [[the compound results in increased abundance of Cadmium] which results in decreased sperm motility], in Testis (PMID 32781062)
- agomelatine inhibits the reaction [[the compound results in increased abundance of Cadmium] which results in decreased superoxide dismutase activity], in Heart (PMID 36356678)
- agomelatine inhibits the reaction [[the compound results in increased abundance of Cadmium] which results in decreased superoxide dismutase activity], in Testis (PMID 36356678)
- agomelatine inhibits the reaction [[the compound results in increased abundance of Cadmium] which results in decreased superoxide dismutase activity], in Lung (PMID 37819390)
- Ascorbic Acid inhibits the reaction [the compound results in decreased superoxide dismutase activity], in Liver (PMID 38284084)
- Betaine inhibits the reaction [the compound results in decreased superoxide dismutase activity], in Kidney (PMID 24632105)
- the compound results in decreased superoxide dismutase activity, in Liver (PMID 23961183, 25265456, 29702088)
- the compound results in decreased superoxide dismutase activity, in Kidney (PMID 24200859, 24632105, 25265456)
- the compound results in decreased superoxide dismutase activity, in Testis (PMID 22356231)
- the compound results in decreased superoxide dismutase activity, in Serum (PMID 24954678)
- the compound results in decreased superoxide dismutase activity, in Blood (PMID 24168039)
- the compound results in decreased superoxide dismutase activity, in Spermatozoa (PMID 22356231)
- the compound results in decreased superoxide dismutase activity, in Brain (PMID 30973085)
- the compound results in decreased superoxide dismutase activity, in Cerebral Cortex (PMID 32392679)
- [the compound results in increased abundance of Cadmium] which results in decreased superoxide dismutase activity, in Liver (PMID 31639282, 36718047)
- [the compound results in increased abundance of Cadmium] which results in decreased superoxide dismutase activity, in Hippocampus (PMID 35489423)
- [the compound results in increased abundance of Cadmium] which results in decreased superoxide dismutase activity, in Kidney (PMID 30696534, 34510229)
- [the compound results in increased abundance of Cadmium] which results in decreased superoxide dismutase activity, in Cerebral Cortex (PMID 35489423)
- [the compound results in increased abundance of Cadmium] which results in decreased superoxide dismutase activity, in Heart (PMID 36356678)
- [the compound results in increased abundance of Cadmium] which results in decreased superoxide dismutase activity, in Testis (PMID 32781062, 36356678, 38841432)
- [the compound results in increased abundance of Cadmium] which results in decreased superoxide dismutase activity, in Erythrocytes, Membranes (PMID 26089033)
- [the compound results in increased abundance of Cadmium] which results in decreased superoxide dismutase activity, in Lung (PMID 37819390)
- the compound results in increased superoxide dismutase activity, in Kidney (PMID 29702088)
- the compound results in increased superoxide dismutase activity, in Fetus, Brain (PMID 29548726)
- Curcumin inhibits the reaction [[the compound results in increased abundance of Cadmium] which results in decreased superoxide dismutase activity], in Testis (PMID 38841432)
- dendropanoxide inhibits the reaction [[the compound results in increased abundance of Cadmium] which results in decreased superoxide dismutase activity], in Liver (PMID 36718047)
- Fatty Acids, Omega-3 inhibits the reaction [[[nickel chloride results in increased abundance of Nickel] co-treated with [the compound results in increased abundance of Cadmium]] results in decreased superoxide dismutase activity], in Liver (PMID 31639282)
- Fatty Acids, Omega-3 inhibits the reaction [[[nickel chloride results in increased abundance of Nickel] co-treated with [the compound results in increased abundance of Cadmium]] results in decreased superoxide dismutase activity], in Kidney (PMID 31639282)
- Grape Seed Proanthocyanidins inhibits the reaction [[the compound results in increased abundance of Cadmium] which results in decreased superoxide dismutase activity], in Erythrocytes, Membranes (PMID 26089033)
- kolaviron inhibits the reaction [the compound results in decreased superoxide dismutase activity], in Spermatozoa (PMID 22356231)
- kolaviron inhibits the reaction [the compound results in decreased superoxide dismutase activity], in Testis (PMID 22356231)
- [lead acetate co-treated with the compound] results in decreased superoxide dismutase activity, in Liver (PMID 24184865)
- [lead acetate co-treated with the compound] results in decreased superoxide dismutase activity, in Kidney (PMID 24184865)
- Metformin inhibits the reaction [the compound results in decreased superoxide dismutase activity], in Liver (PMID 38284084)
- [[nickel chloride results in increased abundance of Nickel] co-treated with [the compound results in increased abundance of Cadmium]] results in decreased superoxide dismutase activity, in Liver (PMID 31639282)
- [[nickel chloride results in increased abundance of Nickel] co-treated with [the compound results in increased abundance of Cadmium]] results in decreased superoxide dismutase activity, in Kidney (PMID 31639282)
- Plant Extracts inhibits the reaction [the compound results in decreased superoxide dismutase activity], in Liver (PMID 23961183)
- protocatechuic acid inhibits the reaction [the compound results in decreased superoxide dismutase activity], in Cerebral Cortex (PMID 32392679)
- Quercetin inhibits the reaction [the compound results in decreased superoxide dismutase activity], in Testis (PMID 22356231)
- Quercetin inhibits the reaction [the compound results in decreased superoxide dismutase activity], in Spermatozoa (PMID 22356231)
- Rutin inhibits the reaction [the compound results in decreased superoxide dismutase activity], in Brain (PMID 30973085)
- Sodium Selenite inhibits the reaction [the compound results in decreased superoxide dismutase activity], in Serum (PMID 24954678)
- taxifolin inhibits the reaction [the compound results in decreased superoxide dismutase activity], in Liver (PMID 38284084)
- [tetrabromobisphenol A co-treated with the compound] results in decreased superoxide dismutase activity, in Liver (PMID 29702088)
- [tetrabromobisphenol A co-treated with the compound] results in increased superoxide dismutase activity, in Kidney (PMID 29702088)
- tetramethylpyrazine inhibits the reaction [the compound results in decreased superoxide dismutase activity], in Kidney (PMID 24200859)
- wogonin inhibits the reaction [[the compound results in increased abundance of Cadmium] which results in decreased superoxide dismutase activity], in Testis (PMID 32781062)
- zinc chloride affects the reaction [the compound results in increased superoxide dismutase activity], in Fetus, Brain (PMID 29548726)
- agomelatine inhibits the reaction [[[the compound results in increased abundance of Cadmium] which affects testosterone biosynthetic process] which results in decreased abundance of Testosterone], in Serum (PMID 36356678)
- the compound results in decreased testosterone biosynthetic process, in Plasma (PMID 22356231)
- [the compound results in decreased testosterone biosynthetic process] which results in decreased abundance of Testosterone, in Testis (PMID 37967787)
- [the compound results in increased abundance of Cadmium] which affects testosterone biosynthetic process, in Serum (PMID 26935153, 29527696, 31654709)
- [[the compound results in increased abundance of Cadmium] which affects testosterone biosynthetic process] which affects the abundance of Testosterone, in Serum (PMID 31654709)
- [[the compound results in increased abundance of Cadmium] which affects testosterone biosynthetic process] which results in decreased abundance of Testosterone, in Serum (PMID 26935153, 29527696, 36356678)
- [the compound results in increased abundance of Cadmium] which results in decreased testosterone biosynthetic process, in Serum (PMID 32781062)
- [[the compound results in increased abundance of Cadmium] which results in decreased testosterone biosynthetic process] which results in decreased abundance of Testosterone, in Serum (PMID 32781062)
- Grape Seed Extract inhibits the reaction [[[the compound results in increased abundance of Cadmium] which affects testosterone biosynthetic process] which results in decreased abundance of Testosterone], in Serum (PMID 26935153)
- kolaviron inhibits the reaction [the compound results in decreased testosterone biosynthetic process], in Plasma (PMID 22356231)
- Quercetin inhibits the reaction [the compound results in decreased testosterone biosynthetic process], in Plasma (PMID 22356231)
- royal jelly inhibits the reaction [[[the compound results in increased abundance of Cadmium] which affects testosterone biosynthetic process] which results in decreased abundance of Testosterone], in Serum (PMID 29527696)
- [Sodium Selenite co-treated with coenzyme Q10] inhibits the reaction [[the compound results in decreased testosterone biosynthetic process] which results in decreased abundance of Testosterone], in Testis (PMID 37967787)
- wogonin inhibits the reaction [[[the compound results in increased abundance of Cadmium] which results in decreased testosterone biosynthetic process] which results in decreased abundance of Testosterone], in Serum (PMID 32781062)
- [the compound results in increased abundance of Cadmium] which affects testosterone secretion, in Serum (PMID 31654709)
- [the compound results in increased abundance of Cadmium] which results in decreased testosterone secretion, in Serum (PMID 35121256)
- [the compound results in increased abundance of Cadmium] which affects thyroid hormone metabolic process, in Thyroid Gland (PMID 38712533)
- [[the compound results in increased abundance of Cadmium] which affects thyroid hormone metabolic process] which results in increased abundance of Thyroxine, in Thyroid Gland (PMID 38712533)
- [the compound results in increased abundance of Cadmium] which results in decreased tight junction organization, in Intestines (PMID 31390532)
- Chlorogenic Acid inhibits the reaction [[the compound results in increased abundance of Cadmium] which results in decreased tight junction organization], in Intestines (PMID 31390532)
- Ascorbic Acid inhibits the reaction [the compound results in decreased triglyceride homeostasis], in Blood, Serum (PMID 38284084)
- the compound results in decreased triglyceride homeostasis, in Blood, Serum (PMID 38284084)
- Metformin inhibits the reaction [the compound results in decreased triglyceride homeostasis], in Blood, Serum (PMID 38284084)
- [[the compound co-treated with Cadmium] affects triglyceride metabolic process] which results in increased abundance of Triglycerides, in Serum (PMID 36718047)
- [the compound results in increased abundance of Cadmium] which affects triglyceride metabolic process, in Serum (PMID 33280922, 36718047)
- [[the compound results in increased abundance of Cadmium] which affects triglyceride metabolic process] which results in increased abundance of Triglycerides, in Serum (PMID 33280922)
- dendropanoxide inhibits the reaction [[[the compound co-treated with Cadmium] affects triglyceride metabolic process] which results in increased abundance of Triglycerides], in Serum (PMID 36718047)
- Silymarin inhibits the reaction [[[the compound co-treated with Cadmium] affects triglyceride metabolic process] which results in increased abundance of Triglycerides], in Serum (PMID 36718047)
- [the compound results in increased abundance of Cadmium] which results in increased tryptophan 2,3-dioxygenase activity, in Cerebral Cortex (PMID 35489423)
- [the compound results in increased abundance of Cadmium] which results in increased tryptophan 2,3-dioxygenase activity, in Hippocampus (PMID 35489423)
- the compound affects unsaturated fatty acid biosynthetic process, in Hippocampus (PMID 34405727)
- [the compound affects unsaturated fatty acid biosynthetic process] which results in decreased abundance of Docosahexaenoic Acids, in Hippocampus (PMID 34405727)
- resolvin D1 inhibits the reaction [[the compound affects unsaturated fatty acid biosynthetic process] which results in decreased abundance of Docosahexaenoic Acids], in Hippocampus (PMID 34405727)
- the compound results in decreased urate biosynthetic process, in Urine (PMID 21284339)
- the compound results in increased urate biosynthetic process, in Serum (PMID 21284339)
- Quercetin inhibits the reaction [the compound results in decreased urate biosynthetic process], in Urine (PMID 21284339)
- Quercetin inhibits the reaction [the compound results in increased urate biosynthetic process], in Serum (PMID 21284339)
- [Vitamin E co-treated with Ascorbic Acid co-treated with Quercetin] inhibits the reaction [the compound results in decreased urate biosynthetic process], in Urine (PMID 21284339)
- [Vitamin E co-treated with Ascorbic Acid co-treated with Quercetin] inhibits the reaction [the compound results in increased urate biosynthetic process], in Serum (PMID 21284339)
- the compound results in decreased urate metabolic process, in Serum (PMID 35122928)
- [the compound results in decreased urate metabolic process] which results in increased abundance of Urea, in Serum (PMID 35122928)
- the compound results in increased urate metabolic process, in Blood (PMID 29286200)
- [the compound results in increased urate metabolic process] which results in increased abundance of Urea, in Blood (PMID 29286200)
- [the compound results in increased abundance of Cadmium] which affects urea cycle, in Serum (PMID 31639282)
- [[the compound results in increased abundance of Cadmium] which affects urea cycle] which results in increased abundance of Urea, in Serum (PMID 31639282)
- Fatty Acids, Omega-3 inhibits the reaction [[[[nickel chloride results in increased abundance of Nickel] co-treated with [the compound results in increased abundance of Cadmium]] affects urea cycle] which results in increased abundance of Urea], in Serum (PMID 31639282)
- [[nickel chloride results in increased abundance of Nickel] co-treated with [the compound results in increased abundance of Cadmium]] affects urea cycle, in Serum (PMID 31639282)
- [[[nickel chloride results in increased abundance of Nickel] co-treated with [the compound results in increased abundance of Cadmium]] affects urea cycle] which results in increased abundance of Urea, in Serum (PMID 31639282)
- the compound affects urea metabolic process, in Serum (PMID 21284339)
- the compound affects urea metabolic process, in Urine (PMID 21284339)
- Quercetin inhibits the reaction [the compound affects urea metabolic process], in Serum (PMID 21284339)
- Quercetin inhibits the reaction [the compound affects urea metabolic process], in Urine (PMID 21284339)
- [Vitamin E co-treated with Ascorbic Acid co-treated with Quercetin] inhibits the reaction [the compound affects urea metabolic process], in Serum (PMID 21284339)
- [Vitamin E co-treated with Ascorbic Acid co-treated with Quercetin] inhibits the reaction [the compound affects urea metabolic process], in Urine (PMID 21284339)
- [the compound results in increased abundance of Cadmium] which results in increased vacuole organization, in Granulosa Cells (PMID 33652105)
- [the compound results in increased abundance of Cadmium] which results in increased vacuole organization, in Hippocampus (PMID 35489423)
- [the compound results in increased abundance of Cadmium] which results in increased vacuole organization, in Hepatocytes, Cytoplasm (PMID 38712533)
- the compound results in decreased vitamin E biosynthetic process, in Kidney (PMID 21284339)
- Quercetin inhibits the reaction [the compound results in decreased vitamin E biosynthetic process], in Kidney (PMID 21284339)
- [Vitamin E co-treated with Ascorbic Acid co-treated with Quercetin] inhibits the reaction [the compound results in decreased vitamin E biosynthetic process], in Kidney (PMID 21284339)
- [the compound results in increased abundance of Cadmium] which affects vitamin E metabolic process, in Plasma (PMID 26089033)
- [[the compound results in increased abundance of Cadmium] which affects vitamin E metabolic process] which results in decreased abundance of Vitamin E, in Plasma (PMID 26089033)
- Grape Seed Proanthocyanidins inhibits the reaction [[[the compound results in increased abundance of Cadmium] which affects vitamin E metabolic process] which results in decreased abundance of Vitamin E], in Plasma (PMID 26089033)

Compound: Cadmium Chloride (MeSH D019256)
